Intercalated cells
Organism: Homo sapiens
Source: PanglaoDB, cell type

Members (25):
- ADGRF5, AP1S3, AQP6, ATP6V0D2, ATP6V1B1, ATP6V1C2, ATP6V1G3, AVPR1A, CLCNKA, CLCNKB, DMRT2, EGF, FOXI1, FXYD2, INSRR, JAG1, OXGR1, P2RY14, RHBG, RHCG, SLC26A11, SLC26A4, SLC4A1, SLC4A8, TMEM213